Isopimpinellin
Organism: Homo sapiens

Receptors in cell-cell communication lists:
- NR1I2 (Nuclear receptor subfamily 1 group I member 2): listed by MetaLinksDB; metabolite activation; score 700